# Stress-activated signalling pathways: cell wall stress test 1 (PW007861)

Organism: Saccharomyces cerevisiae S288C
Source: YMDB

## Proteins
Phosphatidylinositol 4-kinase STT4 (STT4, YLR305C, P37297); Probable phosphatidylinositol-4-phosphate 5-kinase MSS4 (MSS4, YDR208W, P38994); 1,3-beta-glucan synthase component GSC2 (GSC2, YGR032W, P40989); Cyclin-dependent kinase 1 (CDC28, YBR160W, P00546); GTP-binding protein RHO1 (RHO1, YPR165W, P06780); Regulatory protein SWI6 (SWI6, YLR182W, P09959); GTPase-activating protein SAC7 (SAC7, YDR389W, P17121); Protein SPA2 (SPA2, YLL021W, P23201); M-phase inducer phosphatase (MIH1, YMR036C, P23748); Protein kinase C-like 1 (PKC1, YBL105C, P24583); G2/mitotic-specific cyclin-1 (CLB1, YGR108W, P24868); G2/mitotic-specific cyclin-2 (CLB2, YPR119W, P24869); Regulatory protein SWI4 (SWI4, YER111C, P25302); Tyrosine-protein phosphatase 2 (PTP2, YOR208W, P29461); MAP kinase kinase MKK1/SSP32 (MKK1, YOR231W, P32490); MAP kinase kinase MKK2/SSP33 (MKK2, YPL140C, P32491); Cell wall integrity sensor MID2 (MID2, YLR332W, P36027); RNA polymerase II-associated protein 1 (PAF1, YBR279W, P38351); Tyrosine-protein phosphatase MSG5 (MSG5, YNL053W, P38590); GTPase-activating protein BEM2/IPL2 (BEM2, YER155C, P39960); Tyrosine-protein phosphatase 3 (PTP3, YER075C, P40048); BNI1-related protein 1 (BNR1, YIL159W, P40450); Dual-specificity protein phosphatase SDP1 (SDP1, YIL113W, P40479); Protein BNI1 (BNI1, YNL271C, P41832); RHO1 GDP-GTP exchange protein 2 (ROM2, YLR371W, P51862); RHO1 GDP-GTP exchange protein 1 (ROM1, YGR070W, P53046); Protein MTL1 (MTL1, YGR023W, P53214); Cell wall integrity and stress response component 2 (WSC2, YNL283C, P53832); Protein SLG1 (SLG1, YOR008C, P54867); Mitogen-activated protein kinase SLT2/MPK1 (SLT2, YHR030C, Q00772); Serine/threonine-protein kinase BCK1/SLK1/SSP31 (BCK1, YJL095W, Q01389); Protein MLP1 (MLP1, YKR095W, Q02455); Serine/threonine-protein kinase PKH3 (PKH3, YDR466W, Q03306); Serine/threonine-protein kinase PKH1 (PKH1, YDR490C, Q03407); Rho1 guanine nucleotide exchange factor TUS1 (TUS1, YLR425W, Q06412); Cell wall integrity and stress response component 3 (WSC3, YOL105C, Q12215); Transcription factor RLM1 (RLM1, YPL089C, Q12224); Serine/threonine-protein kinase PKH2 (PKH2, YOL100W, Q12236)

## Metabolites
phosphate; PI(18:0/20:4(5Z,8Z,11Z,14Z)); PIP(18:0/20:4(5Z,8Z,11Z,14Z)); PIP2(18:0/20:4(5Z,8Z,11Z,14Z))

## Reactions of these enzymes among the pathway's metabolites
1. PI(18:0/20:4(5Z,8Z,11Z,14Z)) + phosphate => PIP(18:0/20:4(5Z,8Z,11Z,14Z)); enzyme: Phosphatidylinositol 4-kinase STT4 (STT4)
2. PIP(18:0/20:4(5Z,8Z,11Z,14Z)) + phosphate => PIP2(18:0/20:4(5Z,8Z,11Z,14Z)); enzyme: Probable phosphatidylinositol-4-phosphate 5-kinase MSS4 (MSS4)